Pyrimidine biosynthetic pathway of S
Activation of Transcription by Metabolic Intermediates  of the Pyrimidine Biosynthetic Pathway. Paul J. Flynn, et al. Mol Cell Biol. 1999 Jan;19(1):882-888. PMC83945, F1

Pyrimidine biosynthetic pathway of S. cerevisiae. The pyrimidine ring is formed by the condensation of carbamoyl phosphoric acid and aspartic acid, followed by the elimination of a water molecule to form DHO. DHO is subsequently oxidized to OA by the product of the URA1 gene. A phosphoribose moiety, provided by 5-phosphoribose 1-pyrophosphate (PRPP), is added to OA to form OMP, which is then decarboxylated to form UMP by the product of the URA3 gene. UMP is subsequently converted to UDP and UTP before its conversion into CTP. Ppr1p is a transcriptional activator of the genes shown in bold typeface during conditions of pyrimidine starvation.

Text mining of the figure suggests these Homo sapiens genes: SLC25A1, OMP
